(+)-piperitol (cpd25490) in ModelSEED biochemistry

formula C20H20O6, charge 0, mass 356.0; SMILES COc1cc([C@H]2OC[C@H]3[C@@H]2CO[C@@H]3c2ccc3c(c2)OCO3)ccc1O; InChIKey VBIRCRCPHNUJAS-AFHBHXEDSA-N

Synonyms: 4-[(1S,3aR,4S,6aR)-4-(1,3-benzodioxol-5-yl)tetrahydro-1H,3H-furo[3,4-c]furan-1-yl]-2-methoxyphenol

MetaCyc CPD-8921; ChEBI 141003

Formed in:
- NADPH + O2 + H+ + (+)-Pinoresinol => 2 H2O + NADP + (+)-piperitol (rxn25077, EC 1.14.13.-)
- O2 + (+)-Pinoresinol + Reduced flavin <=> 2 H2O + H+ + Flavin + (+)-piperitol (rxn41588, EC 1.14.19.74)
- O2 + (+)-Pinoresinol + reduced [NADPH--hemoprotein reductase] <=> 2 H2O + H+ + (+)-piperitol + oxidized [NADPH--hemoprotein reductase] (rxn54156)
Consumed in:
- NADPH + O2 + H+ + (+)-piperitol => 2 H2O + NADP + (+)-sesamin (rxn25078, EC 1.14.13.-)
- O2 + 2 H+ + (+)-piperitol => H2O + (+)-sesamolinol (rxn25083, EC 1.-.-.-)
- O2 + Reduced flavin + (+)-piperitol <=> 2 H2O + H+ + Flavin + (+)-sesamin (rxn42906)
- O2 + 2 (+)-piperitol => 2 (+)-sesamolinol (rxn46970)
- O2 + (+)-piperitol + reduced [NADPH--hemoprotein reductase] <=> 2 H2O + H+ + Sesamin + oxidized [NADPH--hemoprotein reductase] (rxn54157)